mannosylglucosylglycerate biosynthesis I (MetaCyc pathway; reactions matched in BKMS-react)

- glucosyl-3-phosphoglycerate synthase (EC 2.4.1.266): UDP-glucose + 3-phospho-D-glycerate = UDP + 2-(O-alpha-D-glucopyranosyl)-3-phospho-D-glycerate
   note: The enzyme is involved in biosynthesis of 2-(α-D-glucopyranosyl)-D-glycerate via the two-step pathway in which glucosyl-3-phosphoglycerate synthase catalyses the conversion of |FRAME: GDP-D-GLUCOSE| and |FRAME: G3P| into |FRAME: CPD-9189|, which is then converted to |FRAME: CPD-9190| by (|FRAME: RXN-8852 "EC 3.1.3.-"|), glucosyl-3-phosphoglycerate phosphatase. The activity is dependent on divalent cations (Mn2+, Co2+, or Mg2+). The enzyme from |FRAME: TAX-309805| shows moderate flexibility on the sugar donor concerning the nucleotide moiety (UDP-glucose, ADP-glucose, GDP-glucose) but is strictly specific for glucose. The enzyme is also strictly specific for 3-phospho-D-glycerate as acceptor |CITS: [17189358]|. The enzyme from |FRAME: TAX-29291| is strictly specific for GDP-glucose and 3-phospho-D-glycerate |CITS: [16428406]|. This enzyme catalyses the first glucosylation step in methylglucose lipopolysaccharide biosynthesis in mycobacteria |CITS: [19015727][19052364]|.; natural substrates
   ids: MetaCyc RXN-12041; BRENDA BS411053
-  (EC 3.1.3); mannosylglucosyl-3-phosphoglycerate phosphatase (EC 3.1.3.B8): 2-O-[2-O-(alpha-D-mannopyrarosyl)-alpha-D-glucopyranosyl]-3-phospho-D-glycerate + H2O = 2-O-[2-O-(alpha-D-mannopyrarosyl)-alpha-D-glucopyranosyl]-D-glycerate + phosphate
   note: natural substrates
   ids: MetaCyc RXN-12039; BRENDA BS431328
- mannosylglucosyl-3-phosphoglycerate synthase (EC 2.4.1.270): GDP-mannose + 2-O-(alpha-D-glucopyranosyl)-3-phospho-D-glycerate = GDP + 2-O-[2-O-(alpha-D-mannopyranosyl)-alpha-D-glucopyranosyl]-3-phospho-D-glycerate
   note: natural substrates
   ids: MetaCyc RXN-12029; BRENDA BR49467
Gene names in square brackets are Swiss-Prot proteins with that EC number.